# (Gal)2 (GalNAc)1 (GlcNAc)1 (Neu5Ac)2
KEGG glycan G00336

Properties:
- Mass: 1331.2
- Composition: (Gal)2 (GalNAc)1 (GlcNAc)1 (Neu5Ac)2

References:
- Capon C et al. Oligosaccharide structures of mucins secreted by the human colonic cancer cell line CL.16E. J Biol Chem 267:19248-57 (1992) PMID:1527047
- Sueyoshi S et al. Carbohydrate structures of recombinant soluble lamp-1 and leukosialin containing sialyl Le(x) terminus. Bioorg Med Chem 2:1331-8 (1994) PMID:7757427
- Wuttke M et al. Structural characterization of human recombinant and bone-derived bone sialoprotein. Functional implications for cell attachment and hydroxyapatite binding. J Biol Chem 276:36839-48 (2001) PMID:11459848
- Krotkiewski H et al. Structural analysis by fast-atom-bombardment mass spectrometry of the mixture of alditols derived from the O-linked oligosaccharides of murine glycophorins. Carbohydr Res 184:27-38 (1988) PMID:3242812
- Van Pelt J et al. Structural analysis of O-glycosidic type of sialyloligosaccharide-alditols derived from urinary glycopeptides of a sialidosis patient. Eur J Biochem 174:183-7 (1988) PMID:3371361
- Edge AS et al. Characterization of O-glycosidically linked oligosaccharides of rat erythrocyte membrane sialoglycoproteins. Biochemistry 25:8017-24 (1986) PMID:3801456
